Organisms with evidence: Trichoderma reesei, Mycothermus thermophilus, Acetivibrio thermocellus ATCC 27405, Gloeophyllum trabeum, Arabidopsis thaliana, Mycosarcoma maydis, Thermotoga maritima, Escherichia coli str. K-12 substr. MG1655, Cryphonectria parasitica, Phanerodontia chrysosporium, Trichoderma koningii
Source: MetaCyc
The source copy stores no step order; order and directions below are inferred from shared metabolites.

Steps:
1. cellulose + H2O => 2 cellodextrin (EC 3.2.1.4)
   enzyme: cellulase [Trichoderma reesei], encoded by egl1 (P07981), egl3 (O00095), egl5 (P43317), egl4 (O14405); located in extracellular space
   enzyme: endo-1,4-beta-glucanase [Humicola insolens], encoded by cel7B (P56680), cel6B (Q7SIG5)
   enzyme: cellulase [Clostridium thermocellum], encoded by celR (A3DCY5), celJ (A3DD30), celN (A3DBF5), lecB (A3DCJ2), celW (A3DDF1), celQ (A3DD31), celP (A3DC34), celT (A3DJ82)
   enzyme: cellulase [Clostridium thermocellum], encoded by celB (Cthe_0536), celG (Cthe_2872), celA (Cthe_0269), celH (Cthe_1472), celE (Cthe_0797), celF (Cthe_0543); located in extracellular space
   enzyme: endo-β-1,4-glucanase [Clostridium thermocellum], encoded by xghA (Cthe_1398)
   enzyme: Endo-1,4-β-glucanase [Gloeophyllum trabeum], encoded by cel12A (P84196)
   enzyme: 1,4-β-D-glucan 4-glucanohydrolase [Arabidopsis thaliana], encoded by KOR (At5g49720)
   enzyme: endoglucanase [Ustilago maydis], encoded by egl1 (UMAG_06332)
   enzyme: glycoside hydrolase [Thermotoga maritima], encoded by Tm_cel5A (Q9X273)
   enzyme: cellulase [Clostridium thermocellum], encoded by celD (Cthe_0825); cofactors: Ca2+, Zn2+; located in extracellular space
   enzyme: cellulase [Trichoderma reesei], encoded by egl7 (TRIREDRAFT_120961); cofactors: Ni2+; located in extracellular space
   enzyme: cellulase [Trichoderma reesei], encoded by egl2 (P07982); activated by (carboxymethyl)cellulose; located in extracellular space
   enzyme: endo-1,4-D-glucanase [Escherichia coli], encoded by bcsZ (b3531); located in extracellular space
2. a cellodextrin + H2O => 2 β-D-cellobiose (EC 3.2.1.91)
   enzyme: 1,4-β-cellobiohydrolase [Cryphonectria parasitica], encoded by cbh1 (Q00548)
   enzyme: cellulose 1,4-β-cellobiosidase [Trichoderma reesei], encoded by cbh1 (P62694)
   enzyme: exoglucanase [Phanerochaete chrysosporium], encoded by cbh1 (P13860)
   enzyme: exoglucanase [Hypocrea koningii], encoded by cbh1 (P62695)
   enzyme: cellulose 1,4-beta-cellobiosidase [Trichoderma reesei], encoded by cbh2
   enzyme: cellulose 1,4-beta-cellobiosidase [Clostridium thermocellum], encoded by cbhA (A3DCH2), celK (Cthe_0412)
3. β-D-cellobiose + H2O => 2 D-glucopyranose (EC 3.2.1.21)
   enzyme: cellobiose β-glucosidase [Trichoderma reesei], encoded by bgl1 (Q12715); located in extracellular space
   enzyme: cellobiose β-glucosidase [Trichoderma reesei], encoded by bgl2 (O93785)

Genes (34): egl1, cel7B, celR, celB, xghA, cel12A, egl3, cel6B, KOR, celG, Tm_cel5A, celJ, celA, egl5, celN, celH, lecB, celD, celE, celW, celQ, celF, egl4, egl7, celP, egl2, celT, bcsZ, cbh1, cbh2, cbhA, celK, bgl1, bgl2

Pathway name: cellulose degradation II (fungi)

Identifier: PWY-6788
Pathway class: Cellulose Degradation
Expected taxonomic range: Fungi
